Lai2014 - Hemiconcerted MWC model of intact calmodulin with two targets (BioModels BIOMD0000000574) (part 4 of 6)

Organism: Mammalia
Publication: PMID 25611683
Annotated as: GO:0004683

Lai2014 - Hemiconcerted MWC model of intact calmodulin with two targets
This model is described in the article:
Modulation of calmodulin lobes by different targets: an allosteric model with hemiconcerted conformational transitions.
Lai M, Brun D, Edelstein SJ, Le Novère N.
PLoS Comput. Biol. 2015 Jan; 11(1): e1004063
Abstract:
Calmodulin is a calcium-binding protein ubiquitous in eukaryotic cells, involved in numerous calcium-regulated biological phenomena, such as synaptic plasticity, muscle contraction, cell cycle, and circadian rhythms. It exibits a characteristic dumbell shape, with two globular domains (N- and C-terminal lobe) joined by a linker region. Each lobe can take alternative conformations, affected by the binding of calcium and target proteins. Calmodulin displays considerable functional flexibility due to its capability to bind different targets, often in a tissue-specific fashion. In various specific physiological environments (e.g. skeletal muscle, neuron dendritic spines) several targets compete for the same calmodulin pool, regulating its availability and affinity for calcium. In this work, we sought to understand the general principles underlying calmodulin modulation by different target proteins, and to account for simultaneous effects of multiple competing targets, thus enabling a more realistic simulation of calmodulin-dependent pathways. We built a mechanistic allosteric model of calmodulin, based on an hemiconcerted framework: each calmodulin lobe can exist in two conformations in thermodynamic equilibrium, with different affinities for calcium and different affinities for each target. Each lobe was allowed to switch conformation on its own. The model was parameterised and validated against experimental data from the literature. In spite of its simplicity, a two-state allosteric model was able to satisfactorily represent several sets of experiments, in particular the binding of calcium on intact and truncated calmodulin and the effect of different skMLCK peptides on calmodulin's saturation curve. The model can also be readily extended to include multiple targets. We show that some targets stabilise the low calcium affinity T state while others stabilise the high affinity R state. Most of the effects produced by calmodulin targets can be explained as modulation of a pre-existing dynamic equilibrium between different conformations of calmodulin's lobes, in agreement with linkage theory and MWC-type models.

338. ca binding to cam_TR_BD_0 on site A: ca + cam_TR_BD_0 <=> cam_TR_ABD_0
   modifiers: ca, cam_TR_BD_0, cam_TR_ABD_0
   rate = cytosol * (kon_AT * ca * cam_TR_BD_0 - koff_AT * cam_TR_ABD_0)
339. ca binding to cam_TR_AD_0 on site B: ca + cam_TR_AD_0 <=> cam_TR_ABD_0
   modifiers: ca, cam_TR_AD_0, cam_TR_ABD_0
   rate = cytosol * (kon_BT * ca * cam_TR_AD_0 - koff_BT * cam_TR_ABD_0)
340. ca binding to cam_TR_AB_0 on site D: ca + cam_TR_AB_0 <=> cam_TR_ABD_0
   modifiers: ca, cam_TR_AB_0, cam_TR_ABD_0
   rate = cytosol * (kon_DR * ca * cam_TR_AB_0 - koff_DR * cam_TR_ABD_0)
341. rbp binding to cam_TR_ABD_0: rbp + cam_TR_ABD_0 <=> cam_TR_ABD_rbp
   modifiers: rbp, cam_TR_ABD_0, cam_TR_ABD_rbp
   rate = cytosol * (kon_rbp * rbp * cam_TR_ABD_0 - koff_rbp_TR * cam_TR_ABD_rbp)
342. ca binding to cam_TR_BD_rbp on site A: ca + cam_TR_BD_rbp <=> cam_TR_ABD_rbp
   modifiers: ca, cam_TR_BD_rbp, cam_TR_ABD_rbp
   rate = cytosol * (kon_AT * ca * cam_TR_BD_rbp - koff_AT * cam_TR_ABD_rbp)
343. ca binding to cam_TR_AD_rbp on site B: ca + cam_TR_AD_rbp <=> cam_TR_ABD_rbp
   modifiers: ca, cam_TR_AD_rbp, cam_TR_ABD_rbp
   rate = cytosol * (kon_BT * ca * cam_TR_AD_rbp - koff_BT * cam_TR_ABD_rbp)
344. ca binding to cam_TR_AB_rbp on site D: ca + cam_TR_AB_rbp <=> cam_TR_ABD_rbp
   modifiers: ca, cam_TR_AB_rbp, cam_TR_ABD_rbp
   rate = cytosol * (kon_DR * ca * cam_TR_AB_rbp - koff_DR * cam_TR_ABD_rbp)
345. tbp binding to cam_TR_ABD_0: tbp + cam_TR_ABD_0 <=> cam_TR_ABD_tbp
   modifiers: tbp, cam_TR_ABD_0, cam_TR_ABD_tbp
   rate = cytosol * (kon_tbp * tbp * cam_TR_ABD_0 - koff_tbp_TR * cam_TR_ABD_tbp)
346. ca binding to cam_TR_BD_tbp on site A: ca + cam_TR_BD_tbp <=> cam_TR_ABD_tbp
   modifiers: ca, cam_TR_BD_tbp, cam_TR_ABD_tbp
   rate = cytosol * (kon_AT * ca * cam_TR_BD_tbp - koff_AT * cam_TR_ABD_tbp)
347. ca binding to cam_TR_AD_tbp on site B: ca + cam_TR_AD_tbp <=> cam_TR_ABD_tbp
   modifiers: ca, cam_TR_AD_tbp, cam_TR_ABD_tbp
   rate = cytosol * (kon_BT * ca * cam_TR_AD_tbp - koff_BT * cam_TR_ABD_tbp)
348. ca binding to cam_TR_AB_tbp on site D: ca + cam_TR_AB_tbp <=> cam_TR_ABD_tbp
   modifiers: ca, cam_TR_AB_tbp, cam_TR_ABD_tbp
   rate = cytosol * (kon_DR * ca * cam_TR_AB_tbp - koff_DR * cam_TR_ABD_tbp)
349. ca binding to cam_TR_CD_0 on site A: ca + cam_TR_CD_0 <=> cam_TR_ACD_0
   modifiers: ca, cam_TR_CD_0, cam_TR_ACD_0
   rate = cytosol * (kon_AT * ca * cam_TR_CD_0 - koff_AT * cam_TR_ACD_0)
350. ca binding to cam_TR_AD_0 on site C: ca + cam_TR_AD_0 <=> cam_TR_ACD_0
   modifiers: ca, cam_TR_AD_0, cam_TR_ACD_0
   rate = cytosol * (kon_CR * ca * cam_TR_AD_0 - koff_CR * cam_TR_ACD_0)
351. ca binding to cam_TR_AC_0 on site D: ca + cam_TR_AC_0 <=> cam_TR_ACD_0
   modifiers: ca, cam_TR_AC_0, cam_TR_ACD_0
   rate = cytosol * (kon_DR * ca * cam_TR_AC_0 - koff_DR * cam_TR_ACD_0)
352. rbp binding to cam_TR_ACD_0: rbp + cam_TR_ACD_0 <=> cam_TR_ACD_rbp
   modifiers: rbp, cam_TR_ACD_0, cam_TR_ACD_rbp
   rate = cytosol * (kon_rbp * rbp * cam_TR_ACD_0 - koff_rbp_TR * cam_TR_ACD_rbp)
353. ca binding to cam_TR_CD_rbp on site A: ca + cam_TR_CD_rbp <=> cam_TR_ACD_rbp
   modifiers: ca, cam_TR_CD_rbp, cam_TR_ACD_rbp
   rate = cytosol * (kon_AT * ca * cam_TR_CD_rbp - koff_AT * cam_TR_ACD_rbp)
354. ca binding to cam_TR_AD_rbp on site C: ca + cam_TR_AD_rbp <=> cam_TR_ACD_rbp
   modifiers: ca, cam_TR_AD_rbp, cam_TR_ACD_rbp
   rate = cytosol * (kon_CR * ca * cam_TR_AD_rbp - koff_CR * cam_TR_ACD_rbp)
355. ca binding to cam_TR_AC_rbp on site D: ca + cam_TR_AC_rbp <=> cam_TR_ACD_rbp
   modifiers: ca, cam_TR_AC_rbp, cam_TR_ACD_rbp
   rate = cytosol * (kon_DR * ca * cam_TR_AC_rbp - koff_DR * cam_TR_ACD_rbp)
356. tbp binding to cam_TR_ACD_0: tbp + cam_TR_ACD_0 <=> cam_TR_ACD_tbp
   modifiers: tbp, cam_TR_ACD_0, cam_TR_ACD_tbp
   rate = cytosol * (kon_tbp * tbp * cam_TR_ACD_0 - koff_tbp_TR * cam_TR_ACD_tbp)
357. ca binding to cam_TR_CD_tbp on site A: ca + cam_TR_CD_tbp <=> cam_TR_ACD_tbp
   modifiers: ca, cam_TR_CD_tbp, cam_TR_ACD_tbp
   rate = cytosol * (kon_AT * ca * cam_TR_CD_tbp - koff_AT * cam_TR_ACD_tbp)
358. ca binding to cam_TR_AD_tbp on site C: ca + cam_TR_AD_tbp <=> cam_TR_ACD_tbp
   modifiers: ca, cam_TR_AD_tbp, cam_TR_ACD_tbp
   rate = cytosol * (kon_CR * ca * cam_TR_AD_tbp - koff_CR * cam_TR_ACD_tbp)
359. ca binding to cam_TR_AC_tbp on site D: ca + cam_TR_AC_tbp <=> cam_TR_ACD_tbp
   modifiers: ca, cam_TR_AC_tbp, cam_TR_ACD_tbp
   rate = cytosol * (kon_DR * ca * cam_TR_AC_tbp - koff_DR * cam_TR_ACD_tbp)
360. ca binding to cam_TR_CD_0 on site B: ca + cam_TR_CD_0 <=> cam_TR_BCD_0
   modifiers: ca, cam_TR_CD_0, cam_TR_BCD_0
   rate = cytosol * (kon_BT * ca * cam_TR_CD_0 - koff_BT * cam_TR_BCD_0)
361. ca binding to cam_TR_BD_0 on site C: ca + cam_TR_BD_0 <=> cam_TR_BCD_0
   modifiers: ca, cam_TR_BD_0, cam_TR_BCD_0
   rate = cytosol * (kon_CR * ca * cam_TR_BD_0 - koff_CR * cam_TR_BCD_0)
362. ca binding to cam_TR_BC_0 on site D: ca + cam_TR_BC_0 <=> cam_TR_BCD_0
   modifiers: ca, cam_TR_BC_0, cam_TR_BCD_0
   rate = cytosol * (kon_DR * ca * cam_TR_BC_0 - koff_DR * cam_TR_BCD_0)
363. rbp binding to cam_TR_BCD_0: rbp + cam_TR_BCD_0 <=> cam_TR_BCD_rbp
   modifiers: rbp, cam_TR_BCD_0, cam_TR_BCD_rbp
   rate = cytosol * (kon_rbp * rbp * cam_TR_BCD_0 - koff_rbp_TR * cam_TR_BCD_rbp)
364. ca binding to cam_TR_CD_rbp on site B: ca + cam_TR_CD_rbp <=> cam_TR_BCD_rbp
   modifiers: ca, cam_TR_CD_rbp, cam_TR_BCD_rbp
   rate = cytosol * (kon_BT * ca * cam_TR_CD_rbp - koff_BT * cam_TR_BCD_rbp)
365. ca binding to cam_TR_BD_rbp on site C: ca + cam_TR_BD_rbp <=> cam_TR_BCD_rbp
   modifiers: ca, cam_TR_BD_rbp, cam_TR_BCD_rbp
   rate = cytosol * (kon_CR * ca * cam_TR_BD_rbp - koff_CR * cam_TR_BCD_rbp)
366. ca binding to cam_TR_BC_rbp on site D: ca + cam_TR_BC_rbp <=> cam_TR_BCD_rbp
   modifiers: ca, cam_TR_BC_rbp, cam_TR_BCD_rbp
   rate = cytosol * (kon_DR * ca * cam_TR_BC_rbp - koff_DR * cam_TR_BCD_rbp)
367. tbp binding to cam_TR_BCD_0: tbp + cam_TR_BCD_0 <=> cam_TR_BCD_tbp
   modifiers: tbp, cam_TR_BCD_0, cam_TR_BCD_tbp
   rate = cytosol * (kon_tbp * tbp * cam_TR_BCD_0 - koff_tbp_TR * cam_TR_BCD_tbp)
368. ca binding to cam_TR_CD_tbp on site B: ca + cam_TR_CD_tbp <=> cam_TR_BCD_tbp
   modifiers: ca, cam_TR_CD_tbp, cam_TR_BCD_tbp
   rate = cytosol * (kon_BT * ca * cam_TR_CD_tbp - koff_BT * cam_TR_BCD_tbp)
369. ca binding to cam_TR_BD_tbp on site C: ca + cam_TR_BD_tbp <=> cam_TR_BCD_tbp
   modifiers: ca, cam_TR_BD_tbp, cam_TR_BCD_tbp
   rate = cytosol * (kon_CR * ca * cam_TR_BD_tbp - koff_CR * cam_TR_BCD_tbp)
370. ca binding to cam_TR_BC_tbp on site D: ca + cam_TR_BC_tbp <=> cam_TR_BCD_tbp
   modifiers: ca, cam_TR_BC_tbp, cam_TR_BCD_tbp
   rate = cytosol * (kon_DR * ca * cam_TR_BC_tbp - koff_DR * cam_TR_BCD_tbp)
371. ca binding to cam_TR_BCD_0 on site A: ca + cam_TR_BCD_0 <=> cam_TR_ABCD_0
   modifiers: ca, cam_TR_BCD_0, cam_TR_ABCD_0
   rate = cytosol * (kon_AT * ca * cam_TR_BCD_0 - koff_AT * cam_TR_ABCD_0)
372. ca binding to cam_TR_ACD_0 on site B: ca + cam_TR_ACD_0 <=> cam_TR_ABCD_0
   modifiers: ca, cam_TR_ACD_0, cam_TR_ABCD_0
   rate = cytosol * (kon_BT * ca * cam_TR_ACD_0 - koff_BT * cam_TR_ABCD_0)
373. ca binding to cam_TR_ABD_0 on site C: ca + cam_TR_ABD_0 <=> cam_TR_ABCD_0
   modifiers: ca, cam_TR_ABD_0, cam_TR_ABCD_0
   rate = cytosol * (kon_CR * ca * cam_TR_ABD_0 - koff_CR * cam_TR_ABCD_0)
374. ca binding to cam_TR_ABC_0 on site D: ca + cam_TR_ABC_0 <=> cam_TR_ABCD_0
   modifiers: ca, cam_TR_ABC_0, cam_TR_ABCD_0
   rate = cytosol * (kon_DR * ca * cam_TR_ABC_0 - koff_DR * cam_TR_ABCD_0)
375. rbp binding to cam_TR_ABCD_0: rbp + cam_TR_ABCD_0 <=> cam_TR_ABCD_rbp
   modifiers: rbp, cam_TR_ABCD_0, cam_TR_ABCD_rbp
   rate = cytosol * (kon_rbp * rbp * cam_TR_ABCD_0 - koff_rbp_TR * cam_TR_ABCD_rbp)
376. ca binding to cam_TR_BCD_rbp on site A: ca + cam_TR_BCD_rbp <=> cam_TR_ABCD_rbp
   modifiers: ca, cam_TR_BCD_rbp, cam_TR_ABCD_rbp
   rate = cytosol * (kon_AT * ca * cam_TR_BCD_rbp - koff_AT * cam_TR_ABCD_rbp)
377. ca binding to cam_TR_ACD_rbp on site B: ca + cam_TR_ACD_rbp <=> cam_TR_ABCD_rbp
   modifiers: ca, cam_TR_ACD_rbp, cam_TR_ABCD_rbp
   rate = cytosol * (kon_BT * ca * cam_TR_ACD_rbp - koff_BT * cam_TR_ABCD_rbp)
378. ca binding to cam_TR_ABD_rbp on site C: ca + cam_TR_ABD_rbp <=> cam_TR_ABCD_rbp
   modifiers: ca, cam_TR_ABD_rbp, cam_TR_ABCD_rbp
   rate = cytosol * (kon_CR * ca * cam_TR_ABD_rbp - koff_CR * cam_TR_ABCD_rbp)
379. ca binding to cam_TR_ABC_rbp on site D: ca + cam_TR_ABC_rbp <=> cam_TR_ABCD_rbp
   modifiers: ca, cam_TR_ABC_rbp, cam_TR_ABCD_rbp
   rate = cytosol * (kon_DR * ca * cam_TR_ABC_rbp - koff_DR * cam_TR_ABCD_rbp)
380. tbp binding to cam_TR_ABCD_0: tbp + cam_TR_ABCD_0 <=> cam_TR_ABCD_tbp
   modifiers: tbp, cam_TR_ABCD_0, cam_TR_ABCD_tbp
   rate = cytosol * (kon_tbp * tbp * cam_TR_ABCD_0 - koff_tbp_TR * cam_TR_ABCD_tbp)
381. ca binding to cam_TR_BCD_tbp on site A: ca + cam_TR_BCD_tbp <=> cam_TR_ABCD_tbp
   modifiers: ca, cam_TR_BCD_tbp, cam_TR_ABCD_tbp
   rate = cytosol * (kon_AT * ca * cam_TR_BCD_tbp - koff_AT * cam_TR_ABCD_tbp)
382. ca binding to cam_TR_ACD_tbp on site B: ca + cam_TR_ACD_tbp <=> cam_TR_ABCD_tbp
   modifiers: ca, cam_TR_ACD_tbp, cam_TR_ABCD_tbp
   rate = cytosol * (kon_BT * ca * cam_TR_ACD_tbp - koff_BT * cam_TR_ABCD_tbp)
383. ca binding to cam_TR_ABD_tbp on site C: ca + cam_TR_ABD_tbp <=> cam_TR_ABCD_tbp
   modifiers: ca, cam_TR_ABD_tbp, cam_TR_ABCD_tbp
   rate = cytosol * (kon_CR * ca * cam_TR_ABD_tbp - koff_CR * cam_TR_ABCD_tbp)
384. ca binding to cam_TR_ABC_tbp on site D: ca + cam_TR_ABC_tbp <=> cam_TR_ABCD_tbp
   modifiers: ca, cam_TR_ABC_tbp, cam_TR_ABCD_tbp
   rate = cytosol * (kon_DR * ca * cam_TR_ABC_tbp - koff_DR * cam_TR_ABCD_tbp)
385. rbp binding to cam_TT_0_0: rbp + cam_TT_0_0 <=> cam_TT_0_rbp
   modifiers: rbp, cam_TT_0_0, cam_TT_0_rbp
   rate = cytosol * (kon_rbp * rbp * cam_TT_0_0 - koff_rbp_TT * cam_TT_0_rbp)
386. tbp binding to cam_TT_0_0: tbp + cam_TT_0_0 <=> cam_TT_0_tbp
   modifiers: tbp, cam_TT_0_0, cam_TT_0_tbp
   rate = cytosol * (kon_tbp * tbp * cam_TT_0_0 - koff_tbp_TT * cam_TT_0_tbp)
387. ca binding to cam_TT_0_0 on site A: ca + cam_TT_0_0 <=> cam_TT_A_0
   modifiers: ca, cam_TT_0_0, cam_TT_A_0
   rate = cytosol * (kon_AT * ca * cam_TT_0_0 - koff_AT * cam_TT_A_0)
388. rbp binding to cam_TT_A_0: rbp + cam_TT_A_0 <=> cam_TT_A_rbp
   modifiers: rbp, cam_TT_A_0, cam_TT_A_rbp
   rate = cytosol * (kon_rbp * rbp * cam_TT_A_0 - koff_rbp_TT * cam_TT_A_rbp)
389. ca binding to cam_TT_0_rbp on site A: ca + cam_TT_0_rbp <=> cam_TT_A_rbp
   modifiers: ca, cam_TT_0_rbp, cam_TT_A_rbp
   rate = cytosol * (kon_AT * ca * cam_TT_0_rbp - koff_AT * cam_TT_A_rbp)
390. tbp binding to cam_TT_A_0: tbp + cam_TT_A_0 <=> cam_TT_A_tbp
   modifiers: tbp, cam_TT_A_0, cam_TT_A_tbp
   rate = cytosol * (kon_tbp * tbp * cam_TT_A_0 - koff_tbp_TT * cam_TT_A_tbp)
391. ca binding to cam_TT_0_tbp on site A: ca + cam_TT_0_tbp <=> cam_TT_A_tbp
   modifiers: ca, cam_TT_0_tbp, cam_TT_A_tbp
   rate = cytosol * (kon_AT * ca * cam_TT_0_tbp - koff_AT * cam_TT_A_tbp)
392. ca binding to cam_TT_0_0 on site B: ca + cam_TT_0_0 <=> cam_TT_B_0
   modifiers: ca, cam_TT_0_0, cam_TT_B_0
   rate = cytosol * (kon_BT * ca * cam_TT_0_0 - koff_BT * cam_TT_B_0)
393. rbp binding to cam_TT_B_0: rbp + cam_TT_B_0 <=> cam_TT_B_rbp
   modifiers: rbp, cam_TT_B_0, cam_TT_B_rbp
   rate = cytosol * (kon_rbp * rbp * cam_TT_B_0 - koff_rbp_TT * cam_TT_B_rbp)
394. ca binding to cam_TT_0_rbp on site B: ca + cam_TT_0_rbp <=> cam_TT_B_rbp
   modifiers: ca, cam_TT_0_rbp, cam_TT_B_rbp
   rate = cytosol * (kon_BT * ca * cam_TT_0_rbp - koff_BT * cam_TT_B_rbp)
395. tbp binding to cam_TT_B_0: tbp + cam_TT_B_0 <=> cam_TT_B_tbp
   modifiers: tbp, cam_TT_B_0, cam_TT_B_tbp
   rate = cytosol * (kon_tbp * tbp * cam_TT_B_0 - koff_tbp_TT * cam_TT_B_tbp)
396. ca binding to cam_TT_0_tbp on site B: ca + cam_TT_0_tbp <=> cam_TT_B_tbp
   modifiers: ca, cam_TT_0_tbp, cam_TT_B_tbp
   rate = cytosol * (kon_BT * ca * cam_TT_0_tbp - koff_BT * cam_TT_B_tbp)
397. ca binding to cam_TT_0_0 on site C: ca + cam_TT_0_0 <=> cam_TT_C_0
   modifiers: ca, cam_TT_0_0, cam_TT_C_0
   rate = cytosol * (kon_CT * ca * cam_TT_0_0 - koff_CT * cam_TT_C_0)
398. rbp binding to cam_TT_C_0: rbp + cam_TT_C_0 <=> cam_TT_C_rbp
   modifiers: rbp, cam_TT_C_0, cam_TT_C_rbp
   rate = cytosol * (kon_rbp * rbp * cam_TT_C_0 - koff_rbp_TT * cam_TT_C_rbp)
399. ca binding to cam_TT_0_rbp on site C: ca + cam_TT_0_rbp <=> cam_TT_C_rbp
   modifiers: ca, cam_TT_0_rbp, cam_TT_C_rbp
   rate = cytosol * (kon_CT * ca * cam_TT_0_rbp - koff_CT * cam_TT_C_rbp)
400. tbp binding to cam_TT_C_0: tbp + cam_TT_C_0 <=> cam_TT_C_tbp
   modifiers: tbp, cam_TT_C_0, cam_TT_C_tbp
   rate = cytosol * (kon_tbp * tbp * cam_TT_C_0 - koff_tbp_TT * cam_TT_C_tbp)
401. ca binding to cam_TT_0_tbp on site C: ca + cam_TT_0_tbp <=> cam_TT_C_tbp
   modifiers: ca, cam_TT_0_tbp, cam_TT_C_tbp
   rate = cytosol * (kon_CT * ca * cam_TT_0_tbp - koff_CT * cam_TT_C_tbp)
402. ca binding to cam_TT_0_0 on site D: ca + cam_TT_0_0 <=> cam_TT_D_0
   modifiers: ca, cam_TT_0_0, cam_TT_D_0
   rate = cytosol * (kon_DT * ca * cam_TT_0_0 - koff_DT * cam_TT_D_0)
403. rbp binding to cam_TT_D_0: rbp + cam_TT_D_0 <=> cam_TT_D_rbp
   modifiers: rbp, cam_TT_D_0, cam_TT_D_rbp
   rate = cytosol * (kon_rbp * rbp * cam_TT_D_0 - koff_rbp_TT * cam_TT_D_rbp)
404. ca binding to cam_TT_0_rbp on site D: ca + cam_TT_0_rbp <=> cam_TT_D_rbp
   modifiers: ca, cam_TT_0_rbp, cam_TT_D_rbp
   rate = cytosol * (kon_DT * ca * cam_TT_0_rbp - koff_DT * cam_TT_D_rbp)
405. tbp binding to cam_TT_D_0: tbp + cam_TT_D_0 <=> cam_TT_D_tbp
   modifiers: tbp, cam_TT_D_0, cam_TT_D_tbp
   rate = cytosol * (kon_tbp * tbp * cam_TT_D_0 - koff_tbp_TT * cam_TT_D_tbp)
406. ca binding to cam_TT_0_tbp on site D: ca + cam_TT_0_tbp <=> cam_TT_D_tbp
   modifiers: ca, cam_TT_0_tbp, cam_TT_D_tbp
   rate = cytosol * (kon_DT * ca * cam_TT_0_tbp - koff_DT * cam_TT_D_tbp)
407. ca binding to cam_TT_B_0 on site A: ca + cam_TT_B_0 <=> cam_TT_AB_0
   modifiers: ca, cam_TT_B_0, cam_TT_AB_0
   rate = cytosol * (kon_AT * ca * cam_TT_B_0 - koff_AT * cam_TT_AB_0)
408. ca binding to cam_TT_A_0 on site B: ca + cam_TT_A_0 <=> cam_TT_AB_0
   modifiers: ca, cam_TT_A_0, cam_TT_AB_0
   rate = cytosol * (kon_BT * ca * cam_TT_A_0 - koff_BT * cam_TT_AB_0)
409. rbp binding to cam_TT_AB_0: rbp + cam_TT_AB_0 <=> cam_TT_AB_rbp
   modifiers: rbp, cam_TT_AB_0, cam_TT_AB_rbp
   rate = cytosol * (kon_rbp * rbp * cam_TT_AB_0 - koff_rbp_TT * cam_TT_AB_rbp)
410. ca binding to cam_TT_B_rbp on site A: ca + cam_TT_B_rbp <=> cam_TT_AB_rbp
   modifiers: ca, cam_TT_B_rbp, cam_TT_AB_rbp
   rate = cytosol * (kon_AT * ca * cam_TT_B_rbp - koff_AT * cam_TT_AB_rbp)
411. ca binding to cam_TT_A_rbp on site B: ca + cam_TT_A_rbp <=> cam_TT_AB_rbp
   modifiers: ca, cam_TT_A_rbp, cam_TT_AB_rbp
   rate = cytosol * (kon_BT * ca * cam_TT_A_rbp - koff_BT * cam_TT_AB_rbp)
412. tbp binding to cam_TT_AB_0: tbp + cam_TT_AB_0 <=> cam_TT_AB_tbp
   modifiers: tbp, cam_TT_AB_0, cam_TT_AB_tbp
   rate = cytosol * (kon_tbp * tbp * cam_TT_AB_0 - koff_tbp_TT * cam_TT_AB_tbp)
413. ca binding to cam_TT_B_tbp on site A: ca + cam_TT_B_tbp <=> cam_TT_AB_tbp
   modifiers: ca, cam_TT_B_tbp, cam_TT_AB_tbp
   rate = cytosol * (kon_AT * ca * cam_TT_B_tbp - koff_AT * cam_TT_AB_tbp)
414. ca binding to cam_TT_A_tbp on site B: ca + cam_TT_A_tbp <=> cam_TT_AB_tbp
   modifiers: ca, cam_TT_A_tbp, cam_TT_AB_tbp
   rate = cytosol * (kon_BT * ca * cam_TT_A_tbp - koff_BT * cam_TT_AB_tbp)
415. ca binding to cam_TT_C_0 on site A: ca + cam_TT_C_0 <=> cam_TT_AC_0
   modifiers: ca, cam_TT_C_0, cam_TT_AC_0
   rate = cytosol * (kon_AT * ca * cam_TT_C_0 - koff_AT * cam_TT_AC_0)
416. ca binding to cam_TT_A_0 on site C: ca + cam_TT_A_0 <=> cam_TT_AC_0
   modifiers: ca, cam_TT_A_0, cam_TT_AC_0
   rate = cytosol * (kon_CT * ca * cam_TT_A_0 - koff_CT * cam_TT_AC_0)
417. rbp binding to cam_TT_AC_0: rbp + cam_TT_AC_0 <=> cam_TT_AC_rbp
   modifiers: rbp, cam_TT_AC_0, cam_TT_AC_rbp
   rate = cytosol * (kon_rbp * rbp * cam_TT_AC_0 - koff_rbp_TT * cam_TT_AC_rbp)
418. ca binding to cam_TT_C_rbp on site A: ca + cam_TT_C_rbp <=> cam_TT_AC_rbp
   modifiers: ca, cam_TT_C_rbp, cam_TT_AC_rbp
   rate = cytosol * (kon_AT * ca * cam_TT_C_rbp - koff_AT * cam_TT_AC_rbp)
419. ca binding to cam_TT_A_rbp on site C: ca + cam_TT_A_rbp <=> cam_TT_AC_rbp
   modifiers: ca, cam_TT_A_rbp, cam_TT_AC_rbp
   rate = cytosol * (kon_CT * ca * cam_TT_A_rbp - koff_CT * cam_TT_AC_rbp)
420. tbp binding to cam_TT_AC_0: tbp + cam_TT_AC_0 <=> cam_TT_AC_tbp
   modifiers: tbp, cam_TT_AC_0, cam_TT_AC_tbp
   rate = cytosol * (kon_tbp * tbp * cam_TT_AC_0 - koff_tbp_TT * cam_TT_AC_tbp)
421. ca binding to cam_TT_C_tbp on site A: ca + cam_TT_C_tbp <=> cam_TT_AC_tbp
   modifiers: ca, cam_TT_C_tbp, cam_TT_AC_tbp
   rate = cytosol * (kon_AT * ca * cam_TT_C_tbp - koff_AT * cam_TT_AC_tbp)
422. ca binding to cam_TT_A_tbp on site C: ca + cam_TT_A_tbp <=> cam_TT_AC_tbp
   modifiers: ca, cam_TT_A_tbp, cam_TT_AC_tbp
   rate = cytosol * (kon_CT * ca * cam_TT_A_tbp - koff_CT * cam_TT_AC_tbp)
423. ca binding to cam_TT_D_0 on site A: ca + cam_TT_D_0 <=> cam_TT_AD_0
   modifiers: ca, cam_TT_D_0, cam_TT_AD_0
   rate = cytosol * (kon_AT * ca * cam_TT_D_0 - koff_AT * cam_TT_AD_0)
424. ca binding to cam_TT_A_0 on site D: ca + cam_TT_A_0 <=> cam_TT_AD_0
   modifiers: ca, cam_TT_A_0, cam_TT_AD_0
   rate = cytosol * (kon_DT * ca * cam_TT_A_0 - koff_DT * cam_TT_AD_0)
425. rbp binding to cam_TT_AD_0: rbp + cam_TT_AD_0 <=> cam_TT_AD_rbp
   modifiers: rbp, cam_TT_AD_0, cam_TT_AD_rbp
   rate = cytosol * (kon_rbp * rbp * cam_TT_AD_0 - koff_rbp_TT * cam_TT_AD_rbp)
426. ca binding to cam_TT_D_rbp on site A: ca + cam_TT_D_rbp <=> cam_TT_AD_rbp
   modifiers: ca, cam_TT_D_rbp, cam_TT_AD_rbp
   rate = cytosol * (kon_AT * ca * cam_TT_D_rbp - koff_AT * cam_TT_AD_rbp)
427. ca binding to cam_TT_A_rbp on site D: ca + cam_TT_A_rbp <=> cam_TT_AD_rbp
   modifiers: ca, cam_TT_A_rbp, cam_TT_AD_rbp
   rate = cytosol * (kon_DT * ca * cam_TT_A_rbp - koff_DT * cam_TT_AD_rbp)
428. tbp binding to cam_TT_AD_0: tbp + cam_TT_AD_0 <=> cam_TT_AD_tbp
   modifiers: tbp, cam_TT_AD_0, cam_TT_AD_tbp
   rate = cytosol * (kon_tbp * tbp * cam_TT_AD_0 - koff_tbp_TT * cam_TT_AD_tbp)
429. ca binding to cam_TT_D_tbp on site A: ca + cam_TT_D_tbp <=> cam_TT_AD_tbp
   modifiers: ca, cam_TT_D_tbp, cam_TT_AD_tbp
   rate = cytosol * (kon_AT * ca * cam_TT_D_tbp - koff_AT * cam_TT_AD_tbp)
430. ca binding to cam_TT_A_tbp on site D: ca + cam_TT_A_tbp <=> cam_TT_AD_tbp
   modifiers: ca, cam_TT_A_tbp, cam_TT_AD_tbp
   rate = cytosol * (kon_DT * ca * cam_TT_A_tbp - koff_DT * cam_TT_AD_tbp)
431. ca binding to cam_TT_C_0 on site B: ca + cam_TT_C_0 <=> cam_TT_BC_0
   modifiers: ca, cam_TT_C_0, cam_TT_BC_0
   rate = cytosol * (kon_BT * ca * cam_TT_C_0 - koff_BT * cam_TT_BC_0)
432. ca binding to cam_TT_B_0 on site C: ca + cam_TT_B_0 <=> cam_TT_BC_0
   modifiers: ca, cam_TT_B_0, cam_TT_BC_0
   rate = cytosol * (kon_CT * ca * cam_TT_B_0 - koff_CT * cam_TT_BC_0)
433. rbp binding to cam_TT_BC_0: rbp + cam_TT_BC_0 <=> cam_TT_BC_rbp
   modifiers: rbp, cam_TT_BC_0, cam_TT_BC_rbp
   rate = cytosol * (kon_rbp * rbp * cam_TT_BC_0 - koff_rbp_TT * cam_TT_BC_rbp)
434. ca binding to cam_TT_C_rbp on site B: ca + cam_TT_C_rbp <=> cam_TT_BC_rbp
   modifiers: ca, cam_TT_C_rbp, cam_TT_BC_rbp
   rate = cytosol * (kon_BT * ca * cam_TT_C_rbp - koff_BT * cam_TT_BC_rbp)
435. ca binding to cam_TT_B_rbp on site C: ca + cam_TT_B_rbp <=> cam_TT_BC_rbp
   modifiers: ca, cam_TT_B_rbp, cam_TT_BC_rbp
   rate = cytosol * (kon_CT * ca * cam_TT_B_rbp - koff_CT * cam_TT_BC_rbp)
436. tbp binding to cam_TT_BC_0: tbp + cam_TT_BC_0 <=> cam_TT_BC_tbp
   modifiers: tbp, cam_TT_BC_0, cam_TT_BC_tbp
   rate = cytosol * (kon_tbp * tbp * cam_TT_BC_0 - koff_tbp_TT * cam_TT_BC_tbp)
437. ca binding to cam_TT_C_tbp on site B: ca + cam_TT_C_tbp <=> cam_TT_BC_tbp
   modifiers: ca, cam_TT_C_tbp, cam_TT_BC_tbp
   rate = cytosol * (kon_BT * ca * cam_TT_C_tbp - koff_BT * cam_TT_BC_tbp)
438. ca binding to cam_TT_B_tbp on site C: ca + cam_TT_B_tbp <=> cam_TT_BC_tbp
   modifiers: ca, cam_TT_B_tbp, cam_TT_BC_tbp
   rate = cytosol * (kon_CT * ca * cam_TT_B_tbp - koff_CT * cam_TT_BC_tbp)
439. ca binding to cam_TT_D_0 on site B: ca + cam_TT_D_0 <=> cam_TT_BD_0
   modifiers: ca, cam_TT_D_0, cam_TT_BD_0
   rate = cytosol * (kon_BT * ca * cam_TT_D_0 - koff_BT * cam_TT_BD_0)
440. ca binding to cam_TT_B_0 on site D: ca + cam_TT_B_0 <=> cam_TT_BD_0
   modifiers: ca, cam_TT_B_0, cam_TT_BD_0
   rate = cytosol * (kon_DT * ca * cam_TT_B_0 - koff_DT * cam_TT_BD_0)
441. rbp binding to cam_TT_BD_0: rbp + cam_TT_BD_0 <=> cam_TT_BD_rbp
   modifiers: rbp, cam_TT_BD_0, cam_TT_BD_rbp
   rate = cytosol * (kon_rbp * rbp * cam_TT_BD_0 - koff_rbp_TT * cam_TT_BD_rbp)
442. ca binding to cam_TT_D_rbp on site B: ca + cam_TT_D_rbp <=> cam_TT_BD_rbp
   modifiers: ca, cam_TT_D_rbp, cam_TT_BD_rbp
   rate = cytosol * (kon_BT * ca * cam_TT_D_rbp - koff_BT * cam_TT_BD_rbp)
443. ca binding to cam_TT_B_rbp on site D: ca + cam_TT_B_rbp <=> cam_TT_BD_rbp
   modifiers: ca, cam_TT_B_rbp, cam_TT_BD_rbp
   rate = cytosol * (kon_DT * ca * cam_TT_B_rbp - koff_DT * cam_TT_BD_rbp)
444. tbp binding to cam_TT_BD_0: tbp + cam_TT_BD_0 <=> cam_TT_BD_tbp
   modifiers: tbp, cam_TT_BD_0, cam_TT_BD_tbp
   rate = cytosol * (kon_tbp * tbp * cam_TT_BD_0 - koff_tbp_TT * cam_TT_BD_tbp)
445. ca binding to cam_TT_D_tbp on site B: ca + cam_TT_D_tbp <=> cam_TT_BD_tbp
   modifiers: ca, cam_TT_D_tbp, cam_TT_BD_tbp
   rate = cytosol * (kon_BT * ca * cam_TT_D_tbp - koff_BT * cam_TT_BD_tbp)
446. ca binding to cam_TT_B_tbp on site D: ca + cam_TT_B_tbp <=> cam_TT_BD_tbp
   modifiers: ca, cam_TT_B_tbp, cam_TT_BD_tbp
   rate = cytosol * (kon_DT * ca * cam_TT_B_tbp - koff_DT * cam_TT_BD_tbp)
447. ca binding to cam_TT_D_0 on site C: ca + cam_TT_D_0 <=> cam_TT_CD_0
   modifiers: ca, cam_TT_D_0, cam_TT_CD_0
   rate = cytosol * (kon_CT * ca * cam_TT_D_0 - koff_CT * cam_TT_CD_0)
448. ca binding to cam_TT_C_0 on site D: ca + cam_TT_C_0 <=> cam_TT_CD_0
   modifiers: ca, cam_TT_C_0, cam_TT_CD_0
   rate = cytosol * (kon_DT * ca * cam_TT_C_0 - koff_DT * cam_TT_CD_0)
449. rbp binding to cam_TT_CD_0: rbp + cam_TT_CD_0 <=> cam_TT_CD_rbp
   modifiers: rbp, cam_TT_CD_0, cam_TT_CD_rbp
   rate = cytosol * (kon_rbp * rbp * cam_TT_CD_0 - koff_rbp_TT * cam_TT_CD_rbp)
450. ca binding to cam_TT_D_rbp on site C: ca + cam_TT_D_rbp <=> cam_TT_CD_rbp
   modifiers: ca, cam_TT_D_rbp, cam_TT_CD_rbp
   rate = cytosol * (kon_CT * ca * cam_TT_D_rbp - koff_CT * cam_TT_CD_rbp)
451. ca binding to cam_TT_C_rbp on site D: ca + cam_TT_C_rbp <=> cam_TT_CD_rbp
   modifiers: ca, cam_TT_C_rbp, cam_TT_CD_rbp
   rate = cytosol * (kon_DT * ca * cam_TT_C_rbp - koff_DT * cam_TT_CD_rbp)
452. tbp binding to cam_TT_CD_0: tbp + cam_TT_CD_0 <=> cam_TT_CD_tbp
   modifiers: tbp, cam_TT_CD_0, cam_TT_CD_tbp
   rate = cytosol * (kon_tbp * tbp * cam_TT_CD_0 - koff_tbp_TT * cam_TT_CD_tbp)
453. ca binding to cam_TT_D_tbp on site C: ca + cam_TT_D_tbp <=> cam_TT_CD_tbp
   modifiers: ca, cam_TT_D_tbp, cam_TT_CD_tbp
   rate = cytosol * (kon_CT * ca * cam_TT_D_tbp - koff_CT * cam_TT_CD_tbp)
454. ca binding to cam_TT_C_tbp on site D: ca + cam_TT_C_tbp <=> cam_TT_CD_tbp
   modifiers: ca, cam_TT_C_tbp, cam_TT_CD_tbp
   rate = cytosol * (kon_DT * ca * cam_TT_C_tbp - koff_DT * cam_TT_CD_tbp)
455. ca binding to cam_TT_BC_0 on site A: ca + cam_TT_BC_0 <=> cam_TT_ABC_0
   modifiers: ca, cam_TT_BC_0, cam_TT_ABC_0
   rate = cytosol * (kon_AT * ca * cam_TT_BC_0 - koff_AT * cam_TT_ABC_0)
456. ca binding to cam_TT_AC_0 on site B: ca + cam_TT_AC_0 <=> cam_TT_ABC_0
   modifiers: ca, cam_TT_AC_0, cam_TT_ABC_0
   rate = cytosol * (kon_BT * ca * cam_TT_AC_0 - koff_BT * cam_TT_ABC_0)
457. ca binding to cam_TT_AB_0 on site C: ca + cam_TT_AB_0 <=> cam_TT_ABC_0
   modifiers: ca, cam_TT_AB_0, cam_TT_ABC_0
   rate = cytosol * (kon_CT * ca * cam_TT_AB_0 - koff_CT * cam_TT_ABC_0)
458. rbp binding to cam_TT_ABC_0: rbp + cam_TT_ABC_0 <=> cam_TT_ABC_rbp
   modifiers: rbp, cam_TT_ABC_0, cam_TT_ABC_rbp
   rate = cytosol * (kon_rbp * rbp * cam_TT_ABC_0 - koff_rbp_TT * cam_TT_ABC_rbp)
459. ca binding to cam_TT_BC_rbp on site A: ca + cam_TT_BC_rbp <=> cam_TT_ABC_rbp
   modifiers: ca, cam_TT_BC_rbp, cam_TT_ABC_rbp
   rate = cytosol * (kon_AT * ca * cam_TT_BC_rbp - koff_AT * cam_TT_ABC_rbp)
460. ca binding to cam_TT_AC_rbp on site B: ca + cam_TT_AC_rbp <=> cam_TT_ABC_rbp
   modifiers: ca, cam_TT_AC_rbp, cam_TT_ABC_rbp
   rate = cytosol * (kon_BT * ca * cam_TT_AC_rbp - koff_BT * cam_TT_ABC_rbp)
461. ca binding to cam_TT_AB_rbp on site C: ca + cam_TT_AB_rbp <=> cam_TT_ABC_rbp
   modifiers: ca, cam_TT_AB_rbp, cam_TT_ABC_rbp
   rate = cytosol * (kon_CT * ca * cam_TT_AB_rbp - koff_CT * cam_TT_ABC_rbp)
462. tbp binding to cam_TT_ABC_0: tbp + cam_TT_ABC_0 <=> cam_TT_ABC_tbp
   modifiers: tbp, cam_TT_ABC_0, cam_TT_ABC_tbp
   rate = cytosol * (kon_tbp * tbp * cam_TT_ABC_0 - koff_tbp_TT * cam_TT_ABC_tbp)
463. ca binding to cam_TT_BC_tbp on site A: ca + cam_TT_BC_tbp <=> cam_TT_ABC_tbp
   modifiers: ca, cam_TT_BC_tbp, cam_TT_ABC_tbp
   rate = cytosol * (kon_AT * ca * cam_TT_BC_tbp - koff_AT * cam_TT_ABC_tbp)
464. ca binding to cam_TT_AC_tbp on site B: ca + cam_TT_AC_tbp <=> cam_TT_ABC_tbp
   modifiers: ca, cam_TT_AC_tbp, cam_TT_ABC_tbp
   rate = cytosol * (kon_BT * ca * cam_TT_AC_tbp - koff_BT * cam_TT_ABC_tbp)
465. ca binding to cam_TT_AB_tbp on site C: ca + cam_TT_AB_tbp <=> cam_TT_ABC_tbp
   modifiers: ca, cam_TT_AB_tbp, cam_TT_ABC_tbp
   rate = cytosol * (kon_CT * ca * cam_TT_AB_tbp - koff_CT * cam_TT_ABC_tbp)
466. ca binding to cam_TT_BD_0 on site A: ca + cam_TT_BD_0 <=> cam_TT_ABD_0
   modifiers: ca, cam_TT_BD_0, cam_TT_ABD_0
   rate = cytosol * (kon_AT * ca * cam_TT_BD_0 - koff_AT * cam_TT_ABD_0)